A compound

## Properties
  Formula: C31H50N7O18P3S
  Exact mass: 933.2146
  Mol weight: 933.75

## Reactions
  Perillyl-CoA + H2O <=> this compound (R06369, EC 4.2.1.-)
  this compound + Acceptor <=> 4-Isopropenyl-2-oxy-cyclohexanecarboxyl-CoA + Reduced acceptor (R06370, EC 1.1.-.-)

## Pathways
  Limonene and pinene degradation (map00903)
  Degradation of aromatic compounds (map01220)

## Classification
  Lipids > FA  Fatty acyls > FA07 Fatty esters > FA0705 Fatty acyl CoAs

Name of this compound: 2-Hydroxy-4-isopropenylcyclohexane-1-carboxyl-CoA
KEGG compound C11934

## Cross-references
  PubChem: 14095
  ChEBI: 29473
  LIPIDMAPS: LMFA07050178
  J-GLOBAL: J2.777.861E
